EC 3.4.24.34: neutrophil collagenase (BRENDA) (part 1 of 3)
Reaction: Cleavage of interstitial collagens in the triple helical domain. Unlike EC 3.4.24.7, interstitial collagenase, this enzyme cleaves type III collagen additional information slowly than type I
Class: Hydrolases > Acting on peptide bonds (peptidases) > Metalloendopeptidases
Synonyms: collagenase-2, collagenases-8, EC 3.4.24.7, HNC, human neutrophil collagenase, matrix metalloproteinase, Matrix metalloproteinase 8, Matrix metalloproteinase-8, metalloproteinase-8, MetMMP-8, MMP-7, MMP-8, MMP8, neutrophil collagenase, neutrophil collagenase MMP-8, neutrophil interstitial collagenase, PheMMP-8, PMNL collagenase, PMNL-CL, polymorphonuclear leukocyte collagenase, whMMP-8

Protein in Homo sapiens: studied in [Hasty 1987, Hasty 1990, Knäuper 1990, Fosang 1994, Wilson 2005, Khanna-Gupta 2005, Fligiel 2006, Pelman 2005, Owen 2004, Sulkala 2007, Tuomainen 2007, Liu 2006, Korpi 2008, Wilson 2006, Pochetti 2006, Aschi 2007, Marcaccini 2009, Cuadrado 2009, Williams 2009, Pradhan-Palikhe 2010, Mazzini 2011, Flynn 2010, Schubert-Unkmeir 2010]; human [Fasciglione 2000, Arner 1997, Marini 2000, Brandstetter 2001, Gioia 2002, Graf von Roedern 1998, Brandstetter 1998]; MMP8 (P22894) (human) [Matter 1999, Gavuzzo 2000]; MMP8 (P22894) [Fang 2013, Thirkettle 2013, Lee 2014, Hedenbjoerk-Lager 2016, Gupta 2015, Abu Bakar 2019]
Natural substrates and products in Homo sapiens: Collagen + H2O -> ? (initiates degradation of native collagen) [Hasty 1987]; Collagen + H2O -> ? (MMP-8 is the major collagenase in human dentin) [Sulkala 2007]; tobacco-related increase in MMP-8 levels may be involved in periodontal disease in tobacco smokers, MMP-8 is also involved in other tobacco-related inflammatory diseases such as vascular and pulmonary diseases [Liu 2006]; Collagen + H2O -> ? [Korpi 2008]; estrogen receptor alpha + H2O -> ? [Korpi 2008]; estrogen receptor beta + H2O -> ? [Korpi 2008]; expression of MMP-8 is positively associated with improved survival of the patients suffering squamous cell carcinoma of the tongue and the tendency is particularly prominent in females, MMP-8 has a protective, probably estrogen-related, role in mobile tongue carcinoma, overview [Korpi 2008]; MMP-8 is involved in abdominal aortic aneurysm rupture, overview [Wilson 2006]; MMP-8 can degrade all the components of the extracellular matrix [Pochetti 2006]; Type I collagen + H2O -> ? [Williams 2009]; type III collagen + H2O -> ? [Williams 2009]; Type I collagen + H2O -> ? (mechanical strain preserves collagen fibrils in the presence of MMP-8) [Flynn 2010]; MP-8 is involved in the proteolytic cleavage of the tight junction protein occludin [Schubert-Unkmeir 2010]; collagen type 1 + H2O -> ? (in dentin) [Hedenbjoerk-Lager 2016]
Substrates and products in Homo sapiens: Fibrillar type I collagen + H2O -> ? (from human or guinea pig) [Hasty 1987]; Fibrillar type III collagen + H2O -> ? [Hasty 1987]; guinea pig collagen type I + H2O -> ? [Hasty 1987]; human collagen type I + H2O -> ? [Hasty 1987]; human collagen type II + H2O -> ? [Hasty 1987]; human collagen type III + H2O -> ? [Hasty 1987]; Monomeric type I collagen + H2O -> collagen type I fragment TCA + collagen type I fragment TCB (from human) [Hasty 1987, Knäuper 1990]; Monomeric type I collagen + H2O -> collagen type I fragment TCA + collagen type I fragment TCB (from guinea pig) [Hasty 1987]; Monomeric type I collagen + H2O -> collagen type I fragment TCA + collagen type I fragment TCB (best substrate, unlike EC 3.4.24.7 this enzyme cleaves type III collagen more slowly than type I) [Hasty 1987]; Monomeric type I collagen + H2O -> collagen type I fragment TCA + collagen type I fragment TCB (catalyzes single cleavage in alpha-chain) [Hasty 1987]; Monomeric type II collagen + H2O -> collagen type II fragment TCA + collagen type II fragment TCB (product: three-quarter and one-quarter length fragments) [Hasty 1987]; Monomeric type III collagen + H2O -> collagen type III fragment TCA + collagen type III fragmentTCB (unlike EC 3.4.24.7 this enzyme cleaves type III collagen more slowly than type I; product: three-quarter and one-quarter length fragments) [Hasty 1987]; no hydrolysis of monomeric type IV or V collagen [Hasty 1987]; Dnp-Pro-Gln-Gly-Ile-Ala-Gly-Gln-(D)-Arg + H2O -> ? [Knäuper 1990]; Monomeric type II collagen + H2O -> collagen type II fragment TCA + collagen type II fragment TCB [Knäuper 1990]; Monomeric type III collagen + H2O -> collagen type III fragment TCA + collagen type III fragmentTCB [Knäuper 1990]; Cartilage aggrecan + H2O -> hydrolyzed cartilage aggrecan (cleavage at Glu373-Ala374 "aggrecanase" site in intraglobular domain) [Fosang 1994]; (7-methoxycoumarin-4-yl)acetyl-Pro-Leu-Gly-Leu-diaminopropionyl-Ala-Arg-NH2 + H2O -> ? [Fasciglione 2000, Marini 2000]; (7-methoxycoumarin-4-yl)acetyl-Pro-Leu-Gly-Leu-L-diaminopropionyl-Ala-Arg-NH2 + H2O -> ? [Fasciglione 2000]; cartilage aggrecan + H2O -> ? [Arner 1997]; (7-methoxycoumarin-4-yl)acetyl-Pro-cyclohexylalanine-Gly-norvaline-His-Ala-Arg-NH2 + H2O -> (7-methoxycoumarin-4-yl)acetyl-Pro-cyclohexylalanine-Gly + Nva-His-Ala-Arg-NH2 [Marini 2000]; (7-methoxycoumarin-4-yl)acetyl-Pro-Leu-Gly-Leu-diaminipropionyl-Ala-Arg-NH2 + H2O -> ? [Marini 2000]; (7-methoxycoumarin-4-yl)acetyl-Pro-Leu-Gly-Leu-DIAMIONOPROPIONYL-Ala-Arg-NH2 + H2O -> ? [Marini 2000]
Substrates and products in Homo sapiens: (7-methoxycoumarin-4-yl)acetyl-Pro-Leu-Gly-Leu-N-3-(2,4-dinitrophenyl)-L-2,3-diaminopropionyl-Ala-Arg-NH2 + H2O -> (7-methoxycoumarin-4-yl)acetyl-Pro-Leu-Gly + Leu-N3-(2,4-dinitrophenyl)-L-2,3-diaminopropionyl-Ala-Arg-NH2 [Marini 2000]; bovine collagen I + H2O -> ? [Marini 2000, Gioia 2002]; M-1855 + H2O -> ? [Brandstetter 2001]; (7-methoxycoumarin-4-yl)acetyl-Pro-Leu-Gly-Leu-[3-(2,4-dinitrophenyl)-L-2,3-diaminopropionyl]-Ala-Arg-NH2 + H2O -> ? [Pelman 2005]; Collagen + H2O -> ? [Pelman 2005, Marcaccini 2009]; alpha1-proteinase inhibitor + H2O -> ? [Owen 2004]; Collagen + H2O -> ? (type I and type II) [Owen 2004]; type 1 collagen + H2O -> ? (degradation, production of 3/4(alphaA)-cleavage products) [Sulkala 2007]; type III collagen + H2O -> ? (mechanism of interaction and cleavage of human type III collagen by fibroblast MMP-8 using a panel of recombinant human type III collagens containing engineered sequences in the vicinity of the cleavage site around residue 1785, e.g. mutant FG-5015 I785P, overview) [Williams 2009]; Mca-Lys-Pro-Leu-Gly + H2O -> ? [Mazzini 2011]; TNF-alpha + H2O -> ? (product: MMP8 exhibits TNF-alpha-converting enzyme activity by cleaving the prodomain of TNF-alpha at residues A74-Q75 and A76-V77) [Lee 2014]; collagen type 1 + H2O -> ? (demineralized dentine matrix (DDM) is collagen-rich) [Hedenbjoerk-Lager 2016]; development of a method for generating demineralized dentine matrix substrate (DDM), using EDTA or acetic acid, and maintaining MMP-8 bioactivity and no interference with later assays, overview [Hedenbjoerk-Lager 2016]
Metals and ions in Homo sapiens: Zn2+ (metalloproteinase, presumptive zinc-binding motif) [Hasty 1990]; Zn2+ (present in the active site, involved in teh catalytic mechanism) [Fasciglione 2000]; Zn2+ (zinc endoproteinase) [Brandstetter 2001]; Zn2+ (Zn2+ metalloendopeptidase) [Gioia 2002]; Zn2+ (zinc endopeptidase) [Brandstetter 1998]; Ca2+ [Sulkala 2007, Korpi 2008, Pochetti 2006]; Zn2+ (a zinc metalloendoprotease) [Pochetti 2006]; Zn2+ (a zinc metalloprotease) [Hedenbjoerk-Lager 2016]; Zn2+ (zinc metalloprotease) [Gupta 2015]; Zn2+ (zinc-dependent metalloproteinase) [Abu Bakar 2019]
Activators (+) in Homo sapiens: the enzyme expression is induced by estrogen [Korpi 2008]
Inhibitors (-) in Homo sapiens: 1,10-phenanthroline [Fosang 1994]; EDTA [Fosang 1994]; Ile-Pro-Glu-Asn-Phe-Phe-Gly (aggrecan as substrate) [Fosang 1994]; no inhibition by PMSF, pepstatin, N-ethylmaleimide, cystatin or E-64 [Fosang 1994]; Thr-Glu-Gly-Glu-Ala-Arg-Gly (aggrecan as substrate) [Fosang 1994]; Tissue inhibitor of metalloproteinase-I (i.e. TIMP-I) [Fosang 1994]; (2S,3R)-2-methyl-3-(2-methylpropyl)-1-(N-hydroxy)-4-(O-methyl)-L-tyrosine-N-methylamide (BB-16) [Arner 1997]; (N-1(R)-carboxyethyl)-alpha-(S)-(4-phenyl-3-butynyl)glycyl-L-O-methyltyrosine, N-methylamide (SA751) [Arner 1997]; I-COL 043 [Brandstetter 2001]; RO200-1770 [Brandstetter 2001]; RO204-1924 [Brandstetter 2001]; RO206-0027 [Brandstetter 2001]; RO206-0032 [Brandstetter 2001]; batimastat (BB-94, peptidomimetic MMP inhibitor) [Gioia 2002]; (2R,S)-HONH-Mal(Me/Bn)-1,2,9,10-tetrahydroisoquinolide [Graf von Roedern 1998]; (2R,S)-HONH-Mal(Me/Bn)-alpha-naphthylamide [Graf von Roedern 1998]; (2R,S)-HONH-Mal(Me/Bn)-NH-CH2CH2-Ph [Graf von Roedern 1998]; (2R,S)-HONH-Mal(Me/Bn)-NH-CH2CH2CH2-Ph [Graf von Roedern 1998]; (2R,S)-HONH-Mal(Me/Bn)-NH-CH2CH2CH2CH2-Ph [Graf von Roedern 1998]; (2R,S)-HONH-Mal(Me/Bn)-NHBn [Graf von Roedern 1998]; (2R,S)-HONH-Mal(Me/Bn)-NHBn-(p-COOH) [Graf von Roedern 1998]; (2R,S)-HONH-Mal(Me/Bn)-NHPh [Graf von Roedern 1998]; (2R,S)-HONH-Mal(Me/Bn)-Oet [Graf von Roedern 1998]; (2R,S)-HONH-Mal(Me/i-Bu)-Oet [Graf von Roedern 1998]; (2R,S)-HONH-Mal(NHAc/Bn)-NHBn [Graf von Roedern 1998]; (2R,S)-HONH-Mal(OH/Bn)-NHBn [Graf von Roedern 1998]; malonic acid hydroxamate [Graf von Roedern 1998]; 2-(arylsulfonyl)-1,2,3,4-tetrahydroisoquinoline-3-carboxylate [Matter 1999]; 2-(arylsulfonyl)-1,2,3,4-tetrahydroisoquinoline-3-hydroxamate [Matter 1999]; (R)-2-(biphenyl-4-ylsulfonyl)-1,2,3,4-tetrahydroisoquinolin-3-carboxylic acid [Gavuzzo 2000]; HONH-iBM-L-Ala-Gly-NH2 [Brandstetter 1998]; HONH-iBM-L-Ala-NHBn [Brandstetter 1998]; HONH-iBM-L-Asn-NHBn [Brandstetter 1998]; HONH-iBM-L-Asn-NHBn(m-NH2) [Brandstetter 1998]; HONH-iBM-L-Asp-NHBn [Brandstetter 1998]; HONH-iBM-NH-(CH2)7CH3 [Brandstetter 1998]; resistant to inhibition by tissue inhibitor of metalloproteinase-1 and tissue inhibitor of metalloproteinase-2 [Owen 2004]; GM6001 (an MMP inhibitor) [Korpi 2008]; (1R)-[1-(4'-methoxybiphenyl-4-sulfonylamino)-2-methylpropyl]carboxylate [Pochetti 2006]; (1R)-[1-(4'-methoxybiphenyl-4-sulfonylamino)-2-methylpropyl]hydroxamate [Pochetti 2006]; (1R)-[1-(4'-methoxybiphenyl-4-sulfonylamino)-2-methylpropyl]phosphonate (binding structure at the S1' pocket, detailed mode of binding, overview) [Pochetti 2006]
Inhibitors (-) in Homo sapiens: (1S)-[1-(4'-methoxybiphenyl-4-sulfonylamino)-2-methylpropyl]carboxylate [Pochetti 2006]; (1S)-[1-(4'-methoxybiphenyl-4-sulfonylamino)-2-methylpropyl]hydroxamate [Pochetti 2006]; (1S)-[1-(4'-methoxybiphenyl-4-sulfonylamino)-2-methylpropyl]phosphonate (binding structure at the S1' pocket, detailed mode of binding, overview) [Pochetti 2006]; inhibitor-induced conformational changes at the active site, structure-activity relationships, overview [Pochetti 2006]; N-hydroxy-N2-[(4-phenoxyphenyl)sulfonyl]valinamide [Pochetti 2006]; (R)-[1-(4'-methoxybiphenyl-4-sulfonylamino)-2-methylpropyl] phosphonate (stereoselectivity, binding structure, molecular dynamic simulations of inhibitor bound to MMP-8, the 144-155 loop of the enzyme undergoes a drastic decrease of mobility once complexed with the enantiomer, overview) [Aschi 2007]; (S)-[1-(4'-methoxybiphenyl-4-sulfonylamino)-2-methylpropyl] phosphonate (stereoselectivity, binding structure, molecular dynamic simulations of inhibitor bound to MMP-8, the 144-155 loop of the enzyme undergoes a drastic decrease of mobility once complexed with the enantiomer, overview) [Aschi 2007]; TIMP-1 (TIMP-1 from brain is upregulated in in the infarcted tissue compared to healthy control areas, overview) [Cuadrado 2009]; TIMP-2 (highly produced in brain microvessels) [Cuadrado 2009]; tissue inhibitor of matrix metalloproteinase-1 (i.e. TIMP-1, inhibits MMP-8. Elevated levels of TIMP-1 in blood are associated with poor prognosis in many cancers. Genotyping and identification of different single nucleotide polymorphisms in male and female patients of head and neck squamous cell carcinoma) [Pradhan-Palikhe 2010]; N-hydroxy-2-(2-[[4-(4-methoxyphenoxy)phenyl]sulfonyl]phenyl)acetamide [Mazzini 2011]; N-hydroxy-N2-[(4'-methoxybiphenyl-4-yl)sulfonyl]-N2-(propan-2-yloxy)glycinamide [Mazzini 2011]; N-hydroxy-N2-[(4-phenoxyphenyl)sulfonyl]-N2-(propan-2-yloxy)glycinamide [Mazzini 2011]; N2-(biphenyl-4-ylsulfonyl)-N-hydroxy-N2-(propan-2-yloxy)glycinamide [Mazzini 2011]; N2-(biphenyl-4-ylsulfonyl)-N-hydroxyglycinamide [Mazzini 2011]; MMP-8 inhibitor I (in the presence of specific MMP-8 I inhibitor formation of the occludin cleavage product is prevented) [Schubert-Unkmeir 2010]; isovitexin (interacts with enzyme residues Val112, Ser218, Leu119, Glu118, Asn226, Ser225, Thr224, Asn184, Phe192, and Asp115, binding structure analysis, and modelling, overview) [Abu Bakar 2019]; Ficus deltoidea leaf extract inhibits matrix metalloproteinase-2, 8 and 9, molecular docking, molecular dynamics, molecular dynamic simulation analysis , overview. Computational docking analysis reveals that vitexin and isovitexin binds to the active site of the three tested MMPs [Abu Bakar 2019]
Inhibitors (-) in Homo sapiens: N-isobutyl-N-(4-methoxyphenylsulfonyl)glycyl hydroxamic acid (NNGH) [Abu Bakar 2019]; vitexin (interacts with enzyme residues Leu193, Tyr219, Ala161, Asn218, His207, Glu198, Gly158, Pro217, His201, and Val194, binding structure analysis, and modelling, overview) [Abu Bakar 2019]
Ki in Homo sapiens: 0.0000007 mM for (2S,3R)-2-methyl-3-(2-methylpropyl)-1-(N-hydroxy)-4-(O-methyl)-L-tyrosine-N-methylamide (pH 7.5, 37°C, BB-16) [Arner 1997]; 0.000002 mM for (N-1(R)-carboxyethyl)-alpha-(S)-(4-phenyl-3-butynyl)glycyl-L-O-methyltyrosine, N-methylamide (pH 7.5, 37°C, SA751) [Arner 1997]; 0.00024 mM for (2R,S)-HONH-Mal(Me/Bn)-NH-CH2CH2CH2-Ph (pH 7.6, 25°C) [Graf von Roedern 1998]; 0.00038 mM for (2R,S)-HONH-Mal(Me/Bn)-NH-CH2CH2CH2CH2-Ph (pH 7.6, 25°C) [Graf von Roedern 1998]; 0.0011 mM for (2R,S)-HONH-Mal(Me/Bn)-NHBn (pH 7.6, 25°C) [Graf von Roedern 1998]; 0.0019 mM for (2R,S)-HONH-Mal(OH/Bn)-NHBn (pH 7.6, 25°C) [Graf von Roedern 1998]; 0.0023 mM for (2R,S)-HONH-Mal(NHAc/Bn)-NHBn (pH 7.6, 25°C) [Graf von Roedern 1998]; 0.0081 mM for (2R,S)-HONH-Mal(Me/Bn)-1,2,9,10-tetrahydroisoquinolide (pH 7.6, 25°C) [Graf von Roedern 1998]; 0.0096 mM for (2R,S)-HONH-Mal(Me/Bn)-NH-CH2CH2-Ph (pH 7.6, 25°C) [Graf von Roedern 1998]; 0.011 mM for (2R,S)-HONH-Mal(Me/Bn)-Oet (pH 7.6, 25°C) [Graf von Roedern 1998]; 0.041 mM for (2R,S)-HONH-Mal(Me/i-Bu)-Oet (pH 7.6, 25°C) [Graf von Roedern 1998]; 0.041 mM for (2R,S)-HONH-Mal(Me/Bn)-NHBn-(p-COOH) (pH 7.6, 25°C) [Graf von Roedern 1998]; 0.044 mM for (2R,S)-HONH-Mal(Me/Bn)-NHPh (pH 7.6, 25°C) [Graf von Roedern 1998]; 0.045 mM for (2R,S)-HONH-Mal(Me/Bn)-alpha-naphthylamide (pH 7.6, 25°C) [Graf von Roedern 1998]
IC50 in Homo sapiens: 0.0000006 mM for (1R)-[1-(4'-methoxybiphenyl-4-sulfonylamino)-2-methylpropyl]phosphonate (pH 7.5, 25°C) [Pochetti 2006]; 0.0007 mM for (1S)-[1-(4'-methoxybiphenyl-4-sulfonylamino)-2-methylpropyl]phosphonate (pH 7.5, 25°C) [Pochetti 2006]; 0.000005 mM for N-hydroxy-2-(2-[[4-(4-methoxyphenoxy)phenyl]sulfonyl]phenyl)acetamide (pH 7.5, 37°, free MMP-8 FLU plates read) [Mazzini 2011]; 0.000007 mM for N2-(biphenyl-4-ylsulfonyl)-N-hydroxyglycinamide (pH 7.5, 37°, free MMP-8 FLU plates read) [Mazzini 2011]; 0.00001 mM for N-hydroxy-2-(2-[[4-(4-methoxyphenoxy)phenyl]sulfonyl]phenyl)acetamide (pH 7.5, 37°, free MMP-8 HPLC-FLU) [Mazzini 2011]; 0.00003 mM for N2-(biphenyl-4-ylsulfonyl)-N-hydroxyglycinamide (pH 7.5, 37°, free MMP-8 HPLC-FLU) [Mazzini 2011]; 0.000034 mM for N-hydroxy-2-(2-[[4-(4-methoxyphenoxy)phenyl]sulfonyl]phenyl)acetamide (pH 7.5, 37°, free MMP-8 HPLC-FLU) [Mazzini 2011]; 0.000063 mM for N2-(biphenyl-4-ylsulfonyl)-N-hydroxyglycinamide (pH 7.5, 37°, free MMP-8 HPLC-FLU) [Mazzini 2011]; 0.000065 mM for N-hydroxy-N2-[(4'-methoxybiphenyl-4-yl)sulfonyl]-N2-(propan-2-yloxy)glycinamide (pH 7.5, 37°, free MMP-8 FLU plates read) [Mazzini 2011]; 0.000065 mM for N-hydroxy-N2-[(4-phenoxyphenyl)sulfonyl]-N2-(propan-2-yloxy)glycinamide (pH 7.5, 37°, free MMP-8 FLU plates read) [Mazzini 2011]; 0.00023 mM for N-hydroxy-N2-[(4'-methoxybiphenyl-4-yl)sulfonyl]-N2-(propan-2-yloxy)glycinamide (pH 7.5, 37°, free MMP-8 HPLC-FLU) [Mazzini 2011]; 0.00025 mM for N-hydroxy-N2-[(4-phenoxyphenyl)sulfonyl]-N2-(propan-2-yloxy)glycinamide (pH 7.5, 37°, free MMP-8 HPLC-FLU) [Mazzini 2011]; 0.00026 mM for N2-(biphenyl-4-ylsulfonyl)-N-hydroxy-N2-(propan-2-yloxy)glycinamide (pH 7.5, 37°, free MMP-8 FLU plates read) [Mazzini 2011]; 0.00033 mM for N-hydroxy-N2-[(4'-methoxybiphenyl-4-yl)sulfonyl]-N2-(propan-2-yloxy)glycinamide (pH 7.5, 37°, free MMP-8 HPLC-FLU) [Mazzini 2011]; 0.000346 mM for N-hydroxy-N2-[(4-phenoxyphenyl)sulfonyl]-N2-(propan-2-yloxy)glycinamide (pH 7.5, 37°, free MMP-8 HPLC-FLU) [Mazzini 2011]; 0.000435 mM for N2-(biphenyl-4-ylsulfonyl)-N-hydroxy-N2-(propan-2-yloxy)glycinamide (pH 7.5, 37°, free MMP-8 HPLC-FLU) [Mazzini 2011]; 0.000497 mM for N2-(biphenyl-4-ylsulfonyl)-N-hydroxy-N2-(propan-2-yloxy)glycinamide (pH 7.5, 37°, free MMP-8 HPLC-FLU) [Mazzini 2011]
KM in Homo sapiens: 0.0006 mM for guinea pig collagen type I (37°C) [Hasty 1987]; 0.0007 mM for human collagen type I (37°C) [Hasty 1987]; 0.0011 mM for human collagen type II (37°C) [Hasty 1987]; 0.0018 mM for human collagen type III (37°C) [Hasty 1987]; 0.0194 mM for (7-methoxycoumarin-4-yl)acetyl-Pro-Leu-Gly-Leu-L-diaminopropionyl-Ala-Arg-NH2 (pH 5.0-8.0, 37°C, 1-protonated substrate) [Fasciglione 2000]; 0.028 mM for (7-methoxycoumarin-4-yl)acetyl-Pro-Leu-Gly-Leu-L-diaminopropionyl-Ala-Arg-NH2 (pH 5.0-8.0, 37°C, 2-protonated substrate) [Fasciglione 2000]; 0.0465 mM for (7-methoxycoumarin-4-yl)acetyl-Pro-Leu-Gly-Leu-L-diaminopropionyl-Ala-Arg-NH2 (pH 5.0-8.0, 37°C, 3-protonated and 4-protonated substrate) [Fasciglione 2000]; 0.000208 mM for bovine collagen I (pH 7.0, 37°C, 1-protonated substrate) [Marini 2000]; 0.0184 mM for (7-methoxycoumarin-4-yl)acetyl-Pro-Leu-Gly-Leu-diaminipropionyl-Ala-Arg-NH2 (pH 7.0, 37°C, 1-protonated and 2-protonated substrate) [Marini 2000]; 0.0208 mM for (7-methoxycoumarin-4-yl)acetyl-Pro-Leu-Gly-Leu-DIAMIONOPROPIONYL-Ala-Arg-NH2 (pH 7.0, 37°C, unprotonated substrate) [Marini 2000]; 0.0265 mM for (7-methoxycoumarin-4-yl)acetyl-Pro-Leu-Gly-Leu-diaminopropionyl-Ala-Arg-NH2 (pH 7.0, 37°C, 3-protonated substrate) [Marini 2000]; 0.0279 mM for (7-methoxycoumarin-4-yl)acetyl-Pro-cyclohexylalanine-Gly-norvaline-His-Ala-Arg-NH2 (pH 7.0, 37°C, 3-protonated substrate) [Marini 2000]; 0.0315 mM for (7-methoxycoumarin-4-yl)acetyl-Pro-cyclohexylalanine-Gly-norvaline-His-Ala-Arg-NH2 (pH 7.0, 37°C, 4-protonated substrate) [Marini 2000]; 0.0457 mM for (7-methoxycoumarin-4-yl)acetyl-Pro-cyclohexylalanine-Gly-norvaline-His-Ala-Arg-NH2 (pH 7.0, 37°C, unprotonated, 1-protonated and 2-protonated substrate) [Marini 2000]; 0.046 mM for (7-methoxycoumarin-4-yl)acetyl-Pro-Leu-Gly-Leu-diaminopropionyl-Ala-Arg-NH2 (pH 7.0, 37°C, 4-protonated and 5-protonated substrate) [Marini 2000]; 0.0622 mM for (7-methoxycoumarin-4-yl)acetyl-Pro-cyclohexylalanine-Gly-norvaline-His-Ala-Arg-NH2 (pH 7.0, 37°C, 5-protonated substrate) [Marini 2000]; 0.102 mM for bovine collagen I (pH 7.0, 37°C, 4-protonated and 5-protonated substrate) [Marini 2000]; 0.128 mM for bovine collagen I (pH 7.0, 37°C, 2-protonated substrate) [Marini 2000]; 0.958 mM for bovine collagen I (pH 7.0, 37°C, unprotonated substrate) [Marini 2000]; 14.4 mM for bovine collagen I (pH 7.0, 37°C, 3-protonated substrate) [Marini 2000]; 0.0533 mM for bovine collagen I (pH 7.4, 37°C) [Gioia 2002]
kcat in Homo sapiens: 0.000233 s-1 for human collagen type III (37°C) [Hasty 1987]; 0.00065 s-1 for human collagen type II (37°C) [Hasty 1987]; 0.00161 s-1 for guinea pig collagen type I (37°C) [Hasty 1987]; 0.00178 s-1 for human collagen type I (37°C) [Hasty 1987]; 145 s-1 for (7-methoxycoumarin-4-yl)acetyl-Pro-Leu-Gly-Leu-diaminopropionyl-Ala-Arg-NH2 (pH 5.0-8.0, 37°C, 4-protonated substrate) [Fasciglione 2000]; 164 s-1 for (7-methoxycoumarin-4-yl)acetyl-Pro-Leu-Gly-Leu-diaminopropionyl-Ala-Arg-NH2 (pH 5.0-8.0, 37°C, unprotonated substrate) [Fasciglione 2000]; 342 s-1 for (7-methoxycoumarin-4-yl)acetyl-Pro-Leu-Gly-Leu-diaminopropionyl-Ala-Arg-NH2 (pH 5.0-8.0, 37°C, 2-protonated substrate) [Fasciglione 2000]; 522 s-1 for (7-methoxycoumarin-4-yl)acetyl-Pro-Leu-Gly-Leu-diaminopropionyl-Ala-Arg-NH2 (pH 5.0-8.0, 37°C, 3-protonated substrate) [Fasciglione 2000]; 0.0109 s-1 for bovine collagen I (pH 7.0, 37°C, 4-protonated and 5-protonated substrate) [Marini 2000]; 0.47 s-1 for bovine collagen I (pH 7.0, 37°C, unprotonated and 1-protonated substrate) [Marini 2000]; 15 s-1 for bovine collagen I (pH 7.0, 37°C, 2-protonated substrate) [Marini 2000]; 148 s-1 for (7-methoxycoumarin-4-yl)acetyl-Pro-Leu-Gly-Leu-diaminopropionyl-Ala-Arg-NH2 (pH 7.0, 37°C, 5-protonated substrate) [Marini 2000]; 164 s-1 for (7-methoxycoumarin-4-yl)acetyl-Pro-Leu-Gly-Leu-diaminopropionyl-Ala-Arg-NH2 (pH 7.0, 37°C, unprotonated, 1-protonated and 2-protonated substrate) [Marini 2000]; 180 s-1 for (7-methoxycoumarin-4-yl)acetyl-Pro-cyclohexylalanine-Gly-norvaline-His-Ala-Arg-NH2 (pH 7.0, 37°C, 5-protonated substrate) [Marini 2000]; 246 s-1 for (7-methoxycoumarin-4-yl)acetyl-Pro-cyclohexylalanine-Gly-norvaline-His-Ala-Arg-NH2 (pH 7.0, 37°C, unprotonated, 1-protonated and 2-protonated substrate) [Marini 2000]; 250 s-1 for (7-methoxycoumarin-4-yl)acetyl-Pro-cyclohexylalanine-Gly-norvaline-His-Ala-Arg-NH2 (pH 7.0, 37°C, 3-protonated substrate) [Marini 2000]; 324 s-1 for (7-methoxycoumarin-4-yl)acetyl-Pro-Leu-Gly-Leu-diaminopropionyl-Ala-Arg-NH2 (pH 7.0, 37°C, 3-protonated substrate) [Marini 2000]; 562 s-1 for (7-methoxycoumarin-4-yl)acetyl-Pro-Leu-Gly-Leu-diaminopropionyl-Ala-Arg-NH2 (pH 7.0, 37°C, 4-protonated substrate) [Marini 2000]; 570 s-1 for (7-methoxycoumarin-4-yl)acetyl-Pro-cyclohexylalanine-Gly-norvaline-His-Ala-Arg-NH2 (pH 7.0, 37°C, 4-protonated substrate) [Marini 2000]; 1120 s-1 for bovine collagen I (pH 7.0, 37°C, 3-protonated substrate) [Marini 2000]; 4.75 s-1 for bovine collagen I (pH 7.4, 37°C) [Gioia 2002]
Specific activity in Homo sapiens: 0.13 mg fibrillar guinea pig collagen type I/mg enzyme/min, 0.09 mg human collagen type III/mg enzyme/min, 25°C [Hasty 1987]
Function in Homo sapiens: malfunction (abrogation of MMP-8 activity by specific inhibitors as well as transfection with MMP-8 siRNA abolishes production of the cleavage fragment and occludin remained attached to the cell periphery) [Schubert-Unkmeir 2010]; physiological function (MMP-8 is involved in the proteolytic cleavage of the tight junction protein occludin, resulting in its disappearance from the cell periphery and cleavage to a lower-sized 50-kDa protein in infected human brain microvascular endothelial cells) [Schubert-Unkmeir 2010]; physiological function (knockdown of MMP-8 in human umbilical vein endothelial cells with MMP-8 shRNA lentivirus results in a decrease in in vitro capillary-like network formation, cell proliferation and migration, and impairs its capacity of in vivo angiogenesis. Less nuclear accumulation of beta-catenin and lower beta-catenin target gene expression levels are observed in the HuVECs expressing lower levels of endogenous MMP-8. MMP8 is expressed in microvessels within human atherosclerotic plaques and aneurysm. Knockdown of endogenous MMP-8 down-regulates platelet/endothelial cell adhesion molecule PECAM-1 expression by converting less angiotensin I to II, which is an inducer for PECAM-1 gene expression) [Fang 2013]; physiological function (MMP-8 is upregulated in LPS-stimulated BV2 microglial cells and primary cultured microglia, and treatment with MMP-8 inhibitor or MMP-8 short hairpin RNA suppresses proinflammatory molecules, particularly TNF-alpha secretion. Treatment with MMP-8 inhibitor inhibits TNF-alpha-converting enzyme activity more efficiently than TAPI-0, a general TNF-alpha converting enzyme inhibitor. It inhibits MAPK phosphorylation, NF-kappaB/AP-1 activity, and reactive oxygen species production) [Lee 2014]; physiological function (MMP-8 contributes to caries by degrading collagen) [Hedenbjoerk-Lager 2016]; physiological function (role of salivary matrix metalloproteinase-8 (MMP-8) in chronic periodontitis diagnosis) [Gupta 2015]
Expression in Homo sapiens: up-regulated (MMP-7 is upregulated after stroke in brain in the infarcted tissue compared to healthy control areas, overview) [Cuadrado 2009]
Localisation in Homo sapiens: specific granule [Hasty 1987]; cell surface (binding of MMP-8 to the surface of polymorphonuclear cells promotes stability) [Owen 2004]; membrane [Owen 2004]; extracellular [Tuomainen 2007, Liu 2006]; extracellular (circulating MMP-8) [Marcaccini 2009]; extracellular (the enzyme is secreted) [Cuadrado 2009]; extracellular (MMP-8 is secreted) [Gupta 2015]

References:
[Hasty 1987] Hasty, K.A.; Jeffrey, J.J.; Hibbs, M.S.; Welgus, H.G. The collagen substrate specificity of human neutrophil collagenase (1987), J. Biol. Chem., 262, 10048-10052.
[Hasty 1990] Hasty, K.A.; Pourmotabbed, T.F.; Goldberg, G.I.; Thompson, J.P.; Spinella, D.G.; Stevens, R.M.; Mainardi, C.L. Human neutrophil collagenase. A distinct gene product with homology to other matrix metalloproteinases (1990), J. Biol. Chem., 265, 11421-11424.
[Knäuper 1990] Knäuper, S.; Krämer, S.; Reinke, H.; Tschesche, H. Characterization and activation of procollagenase from human polymorphonuclear leucocytes. N-terminal sequence determination of the proenzyme and various proteolytically activated forms (1990), Eur. J. Biochem., 189, 295-300.
[Fosang 1994] Fosang, A.J.; Last, K.; Neame, P.J.; Murphy, G.; Knäuper, S.; Tschesche, H.; Hughes, C.E.; Caterson, B.; Hardingham, T.E. Neutrophil collagenase (MMP-8) cleaves at the aggrecanase site E373-A374 in the interglobular domain of cartilage aggrecan (1994), Biochem. J., 304, 347-351.
[Fasciglione 2000] Fasciglione, G.F.; Marini, S.; D'Alessio, S.; Politi, V.; Coletta, M. pH- and temperature-dependence of functional modulation in metalloproteinases. A comparison between neutrophil collagenase and gelatinases A and B (2000), Biophys. J., 79, 2138-2149.
[Arner 1997] Arner, E.C.; Decicco, C.P.; Cherney, R.; Tortorella, M.D. Cleavage of native cartilage aggrecan by neutrophil collagenase (MMP-8) is distinct from endogenous cleavage by aggrecanase (1997), J. Biol. Chem., 272, 9294-9299.
[Marini 2000] Marini, S.; Fasciglione, G.F.; de Sanctis, G.; D'Alessio, S.; Politi, V.; Coletta, M. Cleavage of bovine collagen I by neutrophil collagenase MMP-8. Effect of pH on the catalytic properties as compared to synthetic substrates (2000), J. Biol. Chem., 275, 18657-18663.
[Brandstetter 2001] Brandstetter, H.; Grams, F.; Glitz, D.; Lang, A.; Huber, R.; Bode, W.; Krell, H.W.; Engh, R.A. The 1.8-A crystal structure of a matrix metalloproteinase 8-barbiturate inhibitor complex reveals a previously unobserved mechanism for collagenase substrate recognition (2001), J. Biol. Chem., 276, 17405-17412.
[Gioia 2002] Gioia, M.; Fasciglione, G.F.; Marini, S.; D'Alessio, S.; De Sanctis, G.; Diekmann, O.; Pieper, M.; Politi, V.; Tschesche, H.; Coletta, M. Modulation of the catalytic activity of neutrophil collagenase MMP-8 on bovine collagen I. Role of the activation cleavage and of the hemopexin-like domain (2002), J. Biol. Chem., 277, 23123-23130.
[Graf von Roedern 1998] Graf von Roedern, E.; Brandstetter, H.; Engh, R.A.; Bode, W.; Grams, F.; Moroder, L. Bis-substituted malonic acid hydroxamate derivatives as inhibitors of human neutrophil collagenase (MMP8) (1998), J. Med. Chem., 41, 3041-3047.
[Matter 1999] Matter, H.; Schwab, W.; Barbier, D.; Billen, G.; Haase, B.; Neises, B.; Schudok, M.; Thorwart, W.; Schreuder, H.; Brachvogel, V.; Lonze, P.; Weithmann, K.U. Quantitative structure-activity relationship of human neutrophil collagenase (MMP-8) inhibitors using comparative molecular field analysis and X-ray structure analysis (1999), J. Med. Chem., 42, 1908-1920.
[Gavuzzo 2000] Gavuzzo, E.; Pochetti, G.; Mazza, F.; Gallina, C.; Gorini, B.; D'Alessio, S.; Pieper, M.; Tschesche, H.; Tucker, P.A. Two crystal structures of human neutrophil collagenase, one complexed with a primed- and the other with an unprimed-side inhibitor: implications for drug design (2000), J. Med. Chem., 43, 3377-3385.
[Brandstetter 1998] Brandstetter, H.; Engh, R.A.; Von Roedern, E.G.; Moroder, L.; Huber, R.; Bode, W.; Grams, F. Structure of malonic acid-based inhibitors bound to human neutrophil collagenase. A new binding mode explains apparently anomalous data (1998), Protein Sci., 7, 1303-1309.
[Wilson 2005] Wilson, W.R.; Schwalbe, E.C.; Jones, J.L.; Bell, P.R.; Thompson, M.M. Matrix metalloproteinase 8 (neutrophil collagenase) in the pathogenesis of abdominal aortic aneurysm (2005), Br. J. Surg., 92, 828-833.
[Khanna-Gupta 2005] Khanna-Gupta, A.; Zibello, T.; Idone, V.; Sun, H.; Lekstrom-Himes, J.; Berliner, N. Human neutrophil collagenase expression is C/EBP-dependent during myeloid development (2005), Exp. Hematol., 33, 42-52.
[Fligiel 2006] Fligiel, S.E.; Standiford, T.; Fligiel, H.M.; Tashkin, D.; Strieter, R.M.; Warner, R.L.; Johnson, K.J.; Varani, J. Matrix metalloproteinases and matrix metalloproteinase inhibitors in acute lung injury (2006), Hum. Pathol., 37, 422-430.
[Pelman 2005] Pelman, G.R.; Morrison, C.J.; Overall, C.M. Pivotal molecular determinants of peptidic and collagen triple helicase activities reside in the S3 subsite of matrix metalloproteinase 8 (MMP-8): the role of hydrogen bonding potential of ASN188 and TYR189 and the connecting cis bond (2005), J. Biol. Chem., 280, 2370-2377.
[Owen 2004] Owen, C.A.; Hu, Z.; Lopez-Otin, C.; Shapiro, S.D. Membrane-bound matrix metalloproteinase-8 on activated polymorphonuclear cells is a potent, tissue inhibitor of metalloproteinase-resistant collagenase and serpinase (2004), J. Immunol., 172, 7791-7803.
[Sulkala 2007] Sulkala, M.; Tervahartiala, T.; Sorsa, T.; Larmas, M.; Salo, T.; Tjaederhane, L. Matrix metalloproteinase-8 (MMP-8) is the major collagenase in human dentin (2007), Arch. Oral Biol., 52, 121-127.
[Tuomainen 2007] Tuomainen, A.M.; Nyyssoenen, K.; Laukkanen, J.A.; Tervahartiala, T.; Tuomainen, T.P.; Salonen, J.T.; Sorsa, T.; Pussinen, P.J. Serum matrix metalloproteinase-8 concentrations are associated with cardiovascular outcome in men (2007), Arterioscler. Thromb. Vasc. Biol., 27, 2722-2728.
[Liu 2006] Liu, K.Z.; Hynes, A.; Man, A.; Alsagheer, A.; Singer, D.L.; Scott, D.A. Increased local matrix metalloproteinase-8 expression in the periodontal connective tissues of smokers with periodontal disease (2006), Biochim. Biophys. Acta, 1762, 775-780.
[Korpi 2008] Korpi, J.T.; Kervinen, V.; Maeklin, H.; Vaeaenaenen, A.; Lahtinen, M.; Laeaerae, E.; Ristimaeki, A.; Thomas, G.; Ylipalosaari, M.; Astroem, P.; Lopez-Otin, C.; Sorsa, T.; Kantola, S.; Pirilae, E.; Salo, T. Collagenase-2 (matrix metalloproteinase-8) plays a protective role in tongue cancer (2008), Br. J. Cancer, 98, 766-775.
[Wilson 2006] Wilson, W.R.; Anderton, M.; Schwalbe, E.C.; Jones, J.L.; Furness, P.N.; Bell, P.R.; Thompson, M.M. Matrix metalloproteinase-8 and -9 are increased at the site of abdominal aortic aneurysm rupture (2006), Circulation, 113, 438-445.
[Pochetti 2006] Pochetti, G.; Gavuzzo, E.; Campestre, C.; Agamennone, M.; Tortorella, P.; Consalvi, V.; Gallina, C.; Hiller, O.; Tschesche, H.; Tucker, P.A.; Mazza, F. Structural insight into the stereoselective inhibition of MMP-8 by enantiomeric sulfonamide phosphonates (2006), J. Med. Chem., 49, 923-931.
[Aschi 2007] Aschi, M.; Besker, N.; Re, N.; Pochetti, G.; Coletti, C.; Gallina, C.; Mazza, F. Stereoselectivity by enantiomeric inhibitors of matrix metalloproteinase-8: new insights from molecular dynamics simulations (2007), J. Med. Chem., 50, 211-218.
[Marcaccini 2009] Marcaccini, A.M.; Novaes, A.B.; Meschiari, C.A.; Souza, S.L.; Palioto, D.B.; Sorgi, C.A.; Faccioli, L.H.; Tanus-Santos, J.E.; Gerlach, R.F. Circulating matrix metalloproteinase-8 (MMP-8) and MMP-9 are increased in chronic periodontal disease and decrease after non-surgical periodontal therapy (2009), Clin. Chim. Acta, 409, 117-122.
[Cuadrado 2009] Cuadrado, E.; Rosell, A.; Penalba, A.; Slevin, M.; Alvarez-Sabin, J.; Ortega-Aznar, A.; Montaner, J. Vascular MMP-9/TIMP-2 and neuronal MMP-10 up-regulation in human brain after stroke: a combined laser microdissection and protein array study (2009), J. Proteome Res., 8, 3191-3197.
[Williams 2009] Williams, K.E.; Olsen, D.R. Matrix metalloproteinase-1 cleavage site recognition and binding in full-length human type III collagen (2009), Matrix Biol., 28, 373-379.
[Pradhan-Palikhe 2010] Pradhan-Palikhe, P.; Vesterinen, T.; Tarkkanen, J.; Leivo, I.; Sorsa, T.; Salo, T.; Mattila, P.S. Plasma level of tissue inhibitor of matrix metalloproteinase-1 but not that of matrix metalloproteinase-8 predicts survival in head and neck squamous cell cancer (2010), Oral Oncol., 46, 514-518.
[Mazzini 2011] Mazzini, F.; Nuti, E.; Petri, A.; Rossello, A. Immobilization of matrix metalloproteinase 8 (MMP-8) for online drug screening (2011), J. Chromatogr. B, 879, 756-762.
[Flynn 2010] Flynn, B.; Bhole, A.; Saeidi, N.; Liles, M.; Dimarzio, C.; Ruberti, J. Mechanical strain stabilizes reconstituted collagen fibrils against enzymatic degradation by mammalian collagenase matrix metalloproteinase 8 (MMP-8) (2010), PLoS ONE, 5, e12337.
[Schubert-Unkmeir 2010] Schubert-Unkmeir, A.; Konrad, C.; Slanina, H.; Czapek, F.; Hebling, S.; Frosch, M. Neisseria meningitidis induces brain microvascular endothelial cell detachment from the matrix and cleavage of occludin: A role for MMP-8 (2010), PLoS Pathog., 6, 1-15.
[Fang 2013] Fang, C.; Wen, G.; Zhang, L.; Lin, L.; Moore, A.; Wu, S.; Ye, S.; Xiao, Q. An important role of matrix metalloproteinase-8 in angiogenesis in vitro and in vivo (2013), Cardiovasc. Res., 99, 146-155.
[Thirkettle 2013] Thirkettle, S.; Decock, J.; Arnold, H.; Pennington, C.; Jaworski, D.; Edwards, D. Matrix metalloproteinase 8 (collagenase 2) induces the expression of interleukins 6 and 8 in breast cancer cells (2013), J. Biol. Chem., 288, 16282-16294.
[Lee 2014] Lee, E.; Han, J.; Woo, M.; Shin, J.; Park, E.; Kang, J.; Moon, P.; Baek, M.; Son, W.; Ko, Y.; Choi, J.; Kim, H. Matrix metalloproteinase-8 plays a pivotal role in neuroinflammation by modulating TNF-alpha activation (2014), J. Immunol., 193, 2384-2393.
[Hedenbjoerk-Lager 2016] Hedenbjoerk-Lager, A.; Hamberg, K.; Paeaekkoenen, V.; Tjaederhane, L.; Ericson, D. Collagen degradation and preservation of MMP-8 activity in human dentine matrix after demineralization (2016), Arch. Oral Biol., 68, 66-72 .
[Gupta 2015] Gupta, N.; Gupta, N.; Gupta, A.; Khan, S.; Bansal, N. Role of salivary matrix metalloproteinase-8 (MMP-8) in chronic periodontitis diagnosis (2015), Front. Med., 9, 72-76 .
[Abu Bakar 2019] Abu Bakar, A.R.; Ripen, A.M.; Merican, A.F.; Mohamad, S.B. Enzymatic inhibitory activity of Ficus deltoidea leaf extract on matrix metalloproteinase-2, 8 and 9 (2019), Nat. Prod. Res., 33, 1765-1768 .